sec13 (ZFIN:ZDB-GENE-040426-2649)
GO-CAM causal activity model. Organism: Danio rerio.

Annotated activities:
- sec13 acts causally upstream of or within retina layer formation [PMID 23519012]
- sec13 acts causally upstream of or within endoplasmic reticulum organization [PMID 22609279]
- sec13 acts causally upstream of or within endoplasmic reticulum to Golgi vesicle-mediated transport [PMID 18713835]
- sec13 acts causally upstream of or within liver development [PMID 22609279]
- sec13 acts causally upstream of or within opsin transport [PMID 23519012]
- sec13 acts causally upstream of or within extracellular matrix constituent secretion [PMID 18713835]
- sec13 acts causally upstream of or within digestive system development [PMID 22609279]
- sec13 acts causally upstream of or within eye photoreceptor cell development [PMID 23519012]
- sec13 acts causally upstream of or within cartilage development [PMID 18713835]
Other statements:
- sec13 (located in endoplasmic reticulum exit site) [PMID 22609279]